Dehydroepiandrosterone Sulfate
Tetraodon, Comparative Toxicogenomics Database, MeSH D019314

Interactions in context:
- Dehydroepiandrosterone Sulfate binds to and results in increased activity of NR1I2 protein (PMID 21291553)
